Type: small molecule
Organism: Homo sapiens

Targets:
1. [this small molecule] up-regulates the quantity of 3-oxooctanoyl-CoA (small molecule) as its precursor. PMID 16176262

Regulator: (S)-3-hydroxyoctanoyl-CoA
Identifier: CHEBI:28632